MNXR197860: chlorogenate hydroloase

Reaction: (E)-caffeate + H(+) + L-quinate = chlorogenate + H2O
Mass and charge balanced.
EC numbers: 3.1.1.42 (chlorogenate hydrolase)

The same reaction in each source database:
- KEGG R02997 (chlorogenate hydroloase): Chlorogenate + H2O <=> Caffeate + Quinate
- MetaCyc CHLOROGENATE-HYDROLASE-RXN: H2O + chlorogenate => trans-caffeate + L-quinate + H+
- Rhea 20689: chlorogenate + H2O = L-quinate + (E)-caffeate + H(+)
- ModelSEED rxn02149 (Chlorogenate hydroloase; R02997): H2O + Chlorogenate = H+ + Quinate + Caffeate
